Organism: Arabidopsis thaliana
Source: PlantGSEA

Genes (18):
AT2G04840, AT3G03030, AT3G58930, AT5G01720, AT5G48990, AP2, AT1G25141, TOE3, AT3G58940, TOE2, AT5G22610, AGL81, RAP2.2, AT2G42730, RAP2.7, AT5G22660, AT3G07550, AGL98

Gene list: WANG_MIR172D
Putative targets of miR172d by Wang et al. Prediction and identification of Arabidopsis thaliana microRNAs and their mRNA targets, Genome Biology 2004, 5:R65
Collection: other
